# Isolated Growth Hormone Deficiency, Type II
Organism: Homo sapiens
Source: DisGeNet, disease

Members (2):
GH1, POU1F1